MRPS9: pathway-derived functional interactions
Reactome functional interaction network. Organism: Homo sapiens.

MRPS9 acts on [catalysis, same complex, shared input] GADD45GIP1, MRPL1, MRPL10, MRPL11, MRPL12, MRPL13, MRPL14, MRPL15, MRPL16, MRPL17, MRPL18, MRPL19, MRPL2, MRPL20, MRPL21, MRPL22, MRPL23, MRPL24, MRPL27, MRPL28, MRPL3, MRPL30, MRPL32, MRPL33, MRPL34, MRPL35, MRPL36, MRPL37, MRPL38, MRPL39, MRPL4, MRPL40, MRPL41, MRPL42, MRPL43, MRPL44, MRPL45, MRPL46, MRPL47, MRPL48, MRPL49, MRPL50, MRPL51, MRPL52, MRPL53, MRPL54, MRPL55, MRPL57, MRPL58, MRPL9, OXA1L.
MRPS9 is functionally linked, without direction, to [same complex, shared input] GFM1, GFM2, MRRF, MTIF2, MTIF3, MTRF1L, TUFM.
MRPS9 is functionally linked, without direction, to [same complex] AURKAIP1, CHCHD1, DAP3, ERAL1, KGD4, MRPS10, MRPS11, MRPS12, MRPS14, MRPS15, MRPS16, MRPS17, MRPS18A, MRPS18B, MRPS18C, MRPS2, MRPS21, MRPS22, MRPS23, MRPS24, MRPS25, MRPS26, MRPS27, MRPS28, MRPS30, MRPS31, MRPS33, MRPS34, MRPS35, MRPS5, MRPS6, MRPS7, PTCD3.